MNXR185452: reaction in the MetaNetX namespace

Reaction: (2S)-2-methylbutanenitrile + Reduced flavin + O2 = 2-hydroxy-2-methylbutanenitrile + Flavin + H2O
Not balanced or not checked.
Compounds:
- (2S)-2-methylbutanenitrile (MNXM3467; chebi:134630), C5H9N, charge 0, SMILES CC[C@H](C)C#N
- Reduced flavin (MNXM728242; seedM:cpd21035), C12H11N4O2*, charge 0, SMILES [*]N1C2=CC(C)=C(C)C=C2NC2C(=O)NC(=O)N=C21
- O2 (MNXM735438; chebi:15379), O2, charge 0, SMILES O=O
- 2-hydroxy-2-methylbutanenitrile (MNXM726886; chebi:60954), C5H9NO, charge 0, SMILES CCC(C)(O)C#N
- Flavin (MNXM729101; seedM:cpd11630), C12H9N4O2*, charge 0, SMILES [*]N1C2=CC(C)=C(C)C=C2N=C2C(=O)NC(=O)N=C21
- H2O (WATER; mnx:WATER), H2O, charge 0, SMILES [H]O[H]

The same reaction in each source database:
- ModelSEED rxn43953: O2 + Reduced flavin + 2-methylbutyronitrile = H2O + H+ + Flavin + 2-Hydroxy-2-methylbutyronitriles
